# D-Serine
KEGG compound C00740

Properties
- Formula: C3H7NO3
- Exact mass: 105.0426
- Mol weight: 105.09

Reactions
- D-Serine <=> Pyruvate + Ammonia (R00221, EC 4.3.1.18)
- L-Serine <=> D-Serine (R00589, EC 5.1.1.10, 5.1.1.18)
- O-Phospho-D-serine + H2O <=> D-Serine + Orthophosphate (R02853, EC 3.1.3.3)
- D-Serine + Amino acid(Arg-) <=> D-Lombricine + Ornithine (R02854)
- D-Alanine + D-Serine + ATP <=> D-Alanyl-D-serine + ADP + Orthophosphate (R09595, EC 6.3.2.35)

Pathways
- Glycine, serine and threonine metabolism (map00260)
- D-Amino acid metabolism (map00470)
- Metabolic pathways (map01100)
- Vancomycin resistance (map01502)
- Taste transduction (map04742)

Classification
- Compounds with biological roles > Peptides > Amino acids > Other amino acids

Cross-references
- CAS: 312-84-5
- PubChem: 4003
- ChEBI: 16523
- PDB-CCD: DSN[PDBj]
- J-GLOBAL: J1.196G
